PREX2: pathway-derived functional interactions
Reactome functional interaction network. Organism: Homo sapiens.

PREX2 acts on [activation, catalysis] RAC1.
PREX2 is functionally linked, without direction, to [same complex, shared input] PTEN.